phosphinothricin tripeptide synthetase PhsA
KEGG ortholog K12911
Symbol: phsA

## Reactions catalysed
  N-Acetyldemethylphosphinothricin + 2 L-Alanine + 3 ATP + H2O <=> N-Acetyldemethylphosphinothricin tripeptide + 3 AMP + 3 Diphosphate (R08872)

## Pathways
  Phosphonate and phosphinate metabolism (map00440)
  Biosynthesis of secondary metabolites (map01110)

## Functional classification
  KEGG Orthology (KO) > Brite Hierarchies > Protein families: metabolism > Polyketide biosynthesis proteins
  Polyketide biosynthesis proteins > Nonribosomal peptide synthetase (NRPS) > Linear NRPS > Bialaphos synthetase

## References
  Lee JH et al. In vitro characterization of a heterologously expressed nonribosomal Peptide synthetase involved in phosphinothricin tripeptide biosynthesis. Biochemistry 48:5054-6 (2009) doi:10.1021/bi900164d
